Organism: Homo sapiens
Source: HPA subcellular, location

Members (5090):
METTL27, METTL3, METTL5, METTL8, METTL9, MEX3A, MEX3B, MFGE8, MFHAS1, MFSD1, MFSD13A, MFSD14B, MFSD2A, MFSD6, MGA, MGAM2, MGAT4B, MGST2, MICAL1, MICAL2, MICAL3, MICALL1, MID1, MIEN1, MIER2, MIF, MIF4GD, MIGA2, MIIP, MINDY4, MIOS, MIPOL1, MIS18A, MIS18BP1, MKLN1, MKRN1, MKRN2, MKRN3, MLC1, MLF1, MLF2, MLKL, MLLT10, MLLT11, MLLT3, MLNR, MLX, MMAA, MMACHC, MME
MMP10, MMP11, MMP14, MMP15, MMP16, MMP7, MMP9, MMTAG2, MMUT, MNDA, MNS1, MNX1, MOB1A, MOB1B, MOB2, MOB3A, MOB3B, MOB3C, MOCOS, MOCS1, MOCS2, MOGAT1, MON1A, MON1B, MORC2, MOSPD3, MOV10, MOXD1, MPG, MPHOSPH8, MPHOSPH9, MPI, MPIG6B, MPP3, MPP4, MPRIP, MPST, MRAS, MRI1, MRNIP, MROH1, MROH2A, MROH2B, MROH8, MRPL46, MRPL50, MRPS16, MRPS35, MRTFA, MS4A12
MS4A15, MSANTD1, MSANTD3, MSANTD4, MSI1, MSI2, MSL2, MSMP, MSRA, MSS51, MST1R, MSTO1, MT-ND3, MT-ND4L, MTA1, MTAP, MTCL2, MTCL3, MTERF3, MTERF4, MTFMT, MTFR1, MTHFD1, MTHFS, MTMR10, MTMR3, MTMR7, MTO1, MTOR, MTPN, MTR, MTRFR, MTRR, MTSS1, MTTP, MTURN, MUC20, MUL1, MVD, MVK, MVP, MX1, MXD1, MXD4, MXI1, MYB, MYBL2, MYCBP2, MYD88, MYF6
MYH10, MYH11, MYH15, MYH9, MYLK3, MYMX, MYO10, MYO15B, MYO19, MYO1D, MYO1E, MYO1F, MYO5A, MYO5C, MYO9B, MYOZ2, MYPN, MYRF, MYT1, MZT2A, MZT2B, Mgu, N4BP1, N4BP2, N4BP2L1, NAA10, NAA11, NAA15, NAA16, NAA20, NAA25, NAA30, NAA35, NAA40, NAA60, NAALADL1, NAB2, NABP1, NACA, NACA2, NACAD, NADK, NADSYN1, NAF1, NAGK, NAIF1, NALCN, NANOS1, NANOS3, NANP
NAP1L2, NAP1L5, NAPA, NAPB, NAPEPLD, NAPRT, NARS1, NARS2, NAV3, NAXE, NBEA, NBEAL1, NBPF1, NBPF10, NBPF11, NBPF12, NBPF14, NBPF15, NBPF19, NBPF20, NBPF26, NBPF3, NBPF4, NBPF6, NBPF8, NBPF9, NCAM1, NCAPD2, NCAPH, NCBP1, NCBP2, NCCRP1, NCDN, NCF2, NCF4, NCK1, NCKAP1, NCKAP1L, NCKAP5, NCOA1, NCOA3, NCOA4, NCOR1, NCSTN, NDC80, NDN, NDOR1, NDRG1, NDRG2, NDRG3
NDRG4, NDST2, NDUFA1, NDUFA12, NDUFAF1, NDUFAF4, NDUFV1, NDUFV2, NECAB1, NECAP1, NECTIN3, NEDD4, NEDD8, NEDD9, NEFH, NEGR1, NEK1, NEK4, NEK5, NEK6, NELFCD, NEMF, NEURL1B, NEUROD4, NEXMIF, NF2, NFAM1, NFAT5, NFATC2, NFATC3, NFATC4, NFE2L1, NFE2L2, NFKB1, NFKB2, NFKBIA, NFKBIB, NFKBID, NFKBIE, NFS1, NFU1, NFX1, NGEF, NHERF1, NHLRC1, NIBAN1, NIBAN2, NIBAN3, NICOL1, NIM1K
NINL, NIP7, NIPBL, NISCH, NIT1, NIT2, NKAIN2, NKAP, NKAPD1, NKIRAS1, NKTR, NKX1-1, NKX1-2, NKX2-3, NKX2-5, NKX2-6, NKX3-1, NLRC3, NLRC4, NLRC5, NLRP1, NLRP10, NLRP11, NLRP14, NLRP2, NMB, NMBR, NME1, NME2, NME5, NME7, NME8, NME9, NMI, NMNAT2, NMRK1, NMT1, NMT2, NNMT, NOB1, NOCT, NOD2, NOL3, NOP9, NOSTRIN, NOTO, NPDC1, NPEPL1, NPEPPS, NPHP3
NPHP4, NPLOC4, NPM3, NPNT, NPPB, NPR3, NPRL3, NPTXR, NQO1, NQO2, NR1H3, NR1H4, NR2C1, NR2F1, NR2F2, NR2F6, NR3C1, NR4A1, NR5A1, NR6A1, NRAP, NRARP, NRAS, NRBF2, NRBP1, NRBP2, NRCAM, NRF1, NRIP1, NRIP2, NRIP3, NRK, NRL, NRSN1, NRSN2, NSF, NSFL1C, NT5C, NT5C3A, NT5DC1, NT5DC3, NT5E, NTMT1, NTN1, NTPCR, NTRK1, NUAK2, NUBP1, NUBP2, NUDC
NUDCD1, NUDCD2, NUDCD3, NUDT1, NUDT10, NUDT11, NUDT19, NUDT3, NUDT4, NUDT4B, NUDT8, NUF2, NUFIP2, NUGGC, NUMA1, NUMB, NUP188, NUP210L, NUP42, NUP43, NUP85, NWD1, NXN, NXNL2, NXT1, NXT2, NYAP2, OAS1, OAS3, OASL, OBI1, OBSCN, OCA2, OCM, OCM2, OCRL, ODAM, ODC1, OGA, OGFOD1, OLA1, OLFM1, OLFM4, OLFML2B, OPA3, OPRK1, OPTN, OR6B2, OR6B3, ORAI2
ORAI3, ORC2, ORC5, OSBP, OSBP2, OSBPL1A, OSBPL2, OSBPL3, OSBPL7, OSBPL8, OSCAR, OSGEP, OSGIN1, OSTF1, OSTM1, OTOGL, OTUB1, OTUD1, OTUD3, OTUD4, OTUD5, OTUD6A, OTUD6B, OTUD7A, OTULINL, OVCA2, OVOL2, OVOL3, OXLD1, OXSM, OXSR1, P2RX5, P2RX6, P2RY2, P3H2, P3H3, P4HA3, P4HTM, PA2G4, PAAF1, PABPC1, PABPC1L, PABPC3, PABPC4, PACSIN3, PADI1, PADI3, PAFAH1B2, PAICS, PAIP1
PAIP2B, PAK1, PAK2, PAK5, PALD1, PALLD, PALS1, PAM, PANK2, PANK4, PAPOLG, PAQR7, PARD6A, PARD6B, PARG, PARK7, PARM1, PARP10, PARP11, PARP14, PARP4, PARP8, PARP9, PARVA, PASK, PATJ, PAWR, PAXBP1, PBDC1, PBK, PBOV1, PBX1, PBX3, PBXIP1, PCBD1, PCBP1, PCBP2, PCBP4, PCDH17, PCDH18, PCDH19, PCDHA12, PCDHA4, PCDHGA1, PCDHGA10, PCDHGA11, PCDHGA12, PCDHGA2, PCDHGA3, PCDHGA4
PCDHGA5, PCDHGA6, PCDHGA7, PCDHGA8, PCDHGA9, PCDHGB2, PCDHGB3, PCDHGB4, PCDHGB5, PCDHGB6, PCDHGB7, PCDHGC4, PCDHGC5, PCED1A, PCM1, PCMT1, PCNT, PCNX3, PCNX4, PCOLCE2, PCYT1A, PCYT2, PDAP1, PDCD1LG2, PDCD5, PDCD6, PDCL, PDCL3, PDE1C, PDE2A, PDE4B, PDE4C, PDE4D, PDE5A, PDE6B, PDE8B, PDE9A, PDGFC, PDLIM3, PDLIM4, PDP1, PDPK1, PDSS1, PDSS2, PDZD2, PDZK1, PDZK1IP1, PDZRN3, PEA15, PEAK1
PEAK3, PEBP1, PEF1, PEG10, PELI1, PELI2, PEMT, PER1, PER2, PER3, PEX5, PEX6, PFDN1, PFDN2, PFDN5, PFDN6, PFKP, PFN1, PFN3, PGAM2, PGAP3, PGBD1, PGD, PGF, PGGHG, PGGT1B, PGLS, PGLYRP1, PGM1, PGM2, PGM3, PGM5, PGPEP1L, PGRMC2, PHACTR4, PHAF1, PHF14, PHF21B, PHF23, PHGDH, PHKA1, PHKG2, PHLDB1, PHLDB2, PHLDB3, PHLPP2, PHPT1, PHTF2, PHYHIPL, PI15
PI4K2B, PIAS1, PICK1, PIDD1, PIERCE1, PIEZO2, PIGB, PIGL, PIGN, PIGU, PIGV, PIGX, PIH1D1, PIH1D2, PIK3AP1, PIK3C2A, PIK3C2B, PIK3CA, PIK3CD, PIK3CG, PIK3R1, PIK3R3, PIK3R5, PIK3R6, PIM1, PIM2, PIM3, PIN1, PIP4K2A, PIP4K2C, PIP5K1A, PIP5K1C, PIP5KL1, PIR, PIRT, PISD, PITPNA, PITPNB, PITPNC1, PITPNM1, PJA2, PKD2, PKD2L1, PKD2L2, PKHD1, PKIG, PKLR, PKM, PKN2, PLA2G4A
PLA2G4C, PLA2G4D, PLA2G4E, PLA2R1, PLAA, PLAAT1, PLAAT3, PLAAT5, PLAC1, PLAC8, PLAG1, PLAGL2, PLCB2, PLCD4, PLCE1, PLCG1, PLCG2, PLCXD1, PLD3, PLEC, PLEK2, PLEKHA1, PLEKHA2, PLEKHA4, PLEKHA5, PLEKHA7, PLEKHG2, PLEKHG3, PLEKHH2, PLEKHM3, PLEKHN1, PLEKHO2, PLIN4, PLK2, PLK4, PLOD2, PLPBP, PLPP6, PLPPR3, PLPPR5, PLS3, PLVAP, PLXNA1, PLXNA3, PMM1, PMM2, PMS2, PNCK, PNISR, PNMA1
PNMA8A, PNP, PNPLA3, PNPLA6, PNPLA7, PNPLA8, PNPO, PNPT1, POC1B, POGZ, POLA1, POLA2, POLB, POLD1, POLE3, POLE4, POLQ, POLR1A, POLR1B, POLR2A, POLR2C, POLR2D, POLR3G, POLR3K, POMT2, POPDC3, POR, POU1F1, POU2AF3, POU2F3, POU5F1, PPARGC1A, PPARGC1B, PPCDC, PPFIA1, PPID, PPIG, PPIL4, PPIP5K1, PPL, PPM1A, PPM1B, PPM1L, PPOX, PPP1CA, PPP1CB, PPP1CC, PPP1R12A, PPP1R13B, PPP1R13L
PPP1R2, PPP1R27, PPP1R2B, PPP1R37, PPP1R3B, PPP1R3C, PPP1R3D, PPP2R1A, PPP2R1B, PPP2R2A, PPP2R2B, PPP2R2C, PPP2R2D, PPP2R3B, PPP2R3C, PPP2R5A, PPP2R5C, PPP2R5D, PPP2R5E, PPP3CA, PPP3CB, PPP3CC, PPP3R1, PPP3R2, PPP4C, PPP4R1, PPP4R3A, PPP4R4, PPP5C, PPP6R1, PPP6R2, PPP6R3, PPTC7, PQBP1, PRAC1, PRDM13, PRDX2, PRDX4, PRDX6, PREP, PREX1, PRF1, PRICKLE1, PRIMA1, PRIMPOL, PRKAA1, PRKAA2, PRKAB1, PRKAB2, PRKACA
PRKACB, PRKACG, PRKAG1, PRKAR1A, PRKAR2A, PRKAR2B, PRKCA, PRKCB, PRKCD, PRKCE, PRKCH, PRKCI, PRKCZ, PRKD1, PRKD2, PRKD3, PRKG1, PRKN, PRKRA, PRKRIP1, PRM1, PRMT2, PRMT5, PRMT9, PRNP, PRODH2, PROSER1, PROSER2, PROX1, PRPF18, PRPF40B, PRPF6, PRPSAP1, PRPSAP2, PRR12, PRR13, PRR15L, PRR16, PRR22, PRR23A, PRR23B, PRR23C, PRR23E, PRR3, PRR35, PRR5L, PRR7, PRR9, PRRC2A, PRRC2B
PRRC2C, PRRG2, PRSS21, PRTFDC1, PRTG, PRTN3, PRUNE1, PRUNE2, PRXL2B, PSAPL1, PSAT1, PSD3, PSKH1, PSKH2, PSMA4, PSMA5, PSMA6, PSMB10, PSMB6, PSMB7, PSMB9, PSMC1, PSMC2, PSMC3, PSMC4, PSMC5, PSMC6, PSMD10, PSMD12, PSMD13, PSMD2, PSMD3, PSMD4, PSMD5, PSMD8, PSMD9, PSME1, PSME3, PSMF1, PSMG1, PSPH, PSRC1, PSTPIP1, PSTPIP2, PTCHD4, PTEN, PTER, PTGDR, PTGES3, PTGIS
PTGS2, PTH1R, PTHLH, PTK2, PTK2B, PTK6, PTK7, PTMA, PTPA, PTPDC1, PTPN1, PTPN11, PTPN12, PTPN13, PTPN2, PTPN21, PTPN23, PTPN4, PTPN7, PTPRH, PTPRQ, PTPRR, PTPRS, PTPRZ1, PTS, PTTG1, PTTG2, PUDP, PUM1, PUM2, PUS3, PWP2, PWWP3A, PXDNL, PXK, PXN, PYCARD, PYCR3, PYDC2, PYGB, PYGL, PYGO1, PYM1, QARS1, QPCT, QSER1, QTRT2, R3HCC1, R3HDM1, R3HDM4
R3HDML, RAB11A, RAB11B, RAB13, RAB1A, RAB23, RAB24, RAB26, RAB27B, RAB29, RAB32, RAB34, RAB3A, RAB3C, RAB3GAP1, RAB3GAP2, RAB3IL1, RAB3IP, RAB41, RAB8A, RAB9A, RABEP1, RABEP2, RABGAP1, RABGEF1, RABL6, RAC1, RACK1, RAD23A, RAD23B, RAD51, RAD51AP2, RAD51C, RAD54B, RAD54L2, RAET1E, RAF1, RAI14, RALGAPA1, RALGAPA2, RALGPS2, RANBP1, RANBP17, RANBP2, RANBP3L, RANBP9, RANGAP1, RANGRF, RAP1GAP, RAP1GAP2
RAP1GDS1, RAPGEF2, RAPGEF3, RAPGEF4, RAPGEF6, RAPH1, RAPSN, RARA, RARS1, RASA1, RASAL1, RASD2, RASGRP1, RASGRP3, RASGRP4, RASSF10, RASSF2, RASSF3, RASSF4, RASSF8, RAX2, RB1CC1, RBFOX1, RBIS, RBKS, RBL2, RBM18, RBM24, RBM38, RBM4, RBM41, RBM42, RBM46, RBM47, RBM4B, RBMS1, RBMS2, RBP1, RBP7, RBPMS, RC3H1, RCAN1, RCCD1, RCHY1, RCOR3, RDH13, RDH14, RDH8, RDM1, RECQL5
REDIC1, REG3A, REG3G, RELA, RELB, RELT, REPS1, RERG, RESF1, REST, RET, RETREG2, RETREG3, RETSAT, RFLNB, RFPL4A, RFPL4AL1, RFWD3, RFX2, RFX3, RGMA, RGN, RGP1, RGR, RGS12, RGS16, RGS2, RGS22, RGS4, RGS5, RGS7, RGS7BP, RHOA, RHOBTB1, RHOQ, RHOXF1, RIC8A, RIC8B, RIGI, RIIAD1, RILPL1, RILPL2, RIMBP2, RIMOC1, RIMS2, RIN2, RING1, RIOK1, RIOK2, RIOK3
RIPK1, RIPK2, RIPK4, RIPOR1, RIPOR2, RIT2, RLBP1, RLIM, RMDN2, RMI2, RNASEH1, RNASEH2A, RNASEL, RNF111, RNF114, RNF123, RNF126, RNF13, RNF14, RNF145, RNF146, RNF148, RNF151, RNF166, RNF167, RNF169, RNF180, RNF181, RNF187, RNF19B, RNF207, RNF213, RNF214, RNF216, RNF25, RNF26, RNF31, RNF32, RNF7, RNF8, RNFT2, RNH1, RO60, ROCK2, ROM1, RP2, RP9, RPAP1, RPAP2, RPAP3
RPE, RPEL1, RPGR, RPGRIP1, RPGRIP1L, RPL10, RPL10A, RPL10L, RPL13, RPL13A, RPL14, RPL17, RPL18, RPL18A, RPL19, RPL21, RPL23, RPL23A, RPL24, RPL26, RPL26L1, RPL27A, RPL28, RPL29, RPL3, RPL30, RPL32, RPL34, RPL35, RPL36, RPL36A, RPL36AL, RPL37A, RPL38, RPL4, RPL5, RPL7, RPL8, RPL9P8, RPLP0, RPLP1, RPLP2, RPN1, RPP14, RPP25L, RPP30, RPS10, RPS11, RPS12, RPS14
RPS15, RPS16, RPS17, RPS18, RPS19BP1, RPS2, RPS20, RPS21, RPS23, RPS24, RPS25, RPS26, RPS27, RPS27A, RPS27L, RPS28, RPS29, RPS3, RPS3A, RPS5, RPS6, RPS6KA1, RPS6KA3, RPS6KA4, RPS6KB2, RPS6KL1, RPS7, RPS8, RPSA, RPTOR, RPUSD1, RRM1, RRM2, RRM2B, RRP12, RRP8, RSPH10B, RSPH10B2, RSPH3, RSRC2, RTCB, RTF1, RTL1, RTL4, RTL6, RTTN, RUBCN, RUBCNL, RUFY1, RUFY3
RUNDC1, RUNX3, RUSC1, RUSF1, RUVBL1, RUVBL2, RXRB, RYK, RYR1, RYR2, S100A1, S100A11, S100A13, S100A14, S100A16, S100A2, S100A3, S100A4, S100A6, S100A7, S100A7A, S100A8, S100A9, S100B, S100G, S100PBP, S100Z, SAC3D1, SAE1, SALL1, SAMD12, SAMD15, SAMD4A, SAMD4B, SAMD8, SAMD9, SAMD9L, SAMTOR, SAP18, SAPCD2, SARG, SARS1, SASH1, SASS6, SATL1, SAV1, SAXO2, SAXO4, SBDS, SBF2
SC5D, SCAF1, SCAPER, SCARB2, SCARF2, SCEL, SCGN, SCHIP1, SCIN, SCLT1, SCMH1, SCML2, SCN3B, SCRN1, SCRN3, SCYL1, SCYL3, SDCBP, SDCBP2, SDE2, SDHAF2, SDK1, SDR39U1, SDS, SDSL, SEC14L1, SEC14L2, SEC14L4, SEC14L5, SEC23A, SEC23B, SEC31A, SEC31B, SELENOK, SELENOM, SELENON, SELL, SEM1, SEMA3C, SEMA5B, SENP2, SENP6, SENP7, SEPTIN11, SEPTIN5, SEPTIN6, SEPTIN8, SERBP1, SERGEF, SERINC1
SERINC5, SERPINA10, SERPINB10, SERPINB13, SERPINB3, SERPINB4, SERPINB8, SERPINB9, SERPINI1, SERTAD2, SESN2, SESN3, SETBP1, SETD2, SETD6, SFN, SFSWAP, SFT2D1, SGCB, SGMS1, SGO1, SGSM2, SH2B1, SH2B2, SH2D1A, SH2D3C, SH2D4A, SH2D5, SH2D7, SH3BGR, SH3BGRL, SH3BP1, SH3D19, SH3GL1, SH3GLB1, SH3GLB2, SH3KBP1, SH3PXD2A, SH3PXD2B, SH3TC1, SH3TC2, SHARPIN, SHB, SHC1, SHC2, SHC4, SHD, SHE, SHFL, SHISA3
SHISA7, SHISA9, SHISAL1, SHMT1, SHOC2, SHPRH, SHROOM2, SHTN1, SIGIRR, SIGLEC10, SIGLEC6, SIGLEC8, SIK2, SINHCAF, SIRT1, SIRT2, SIX4, SIX5, SKA3, SKAP1, SKAP2, SKIC2, SKIC3, SKIC8, SKIDA1, SKIL, SKP1, SKP2, SLA, SLAIN2, SLAMF6, SLBP, SLC12A6, SLC12A7, SLC15A1, SLC16A13, SLC16A4, SLC17A5, SLC18B1, SLC19A2, SLC19A3, SLC22A16, SLC22A23, SLC22A3, SLC24A3, SLC25A12, SLC25A20, SLC25A36, SLC25A37, SLC25A43
SLC25A45, SLC26A6, SLC27A1, SLC28A1, SLC2A10, SLC30A3, SLC32A1, SLC33A1, SLC34A1, SLC34A2, SLC35E4, SLC35F1, SLC35F6, SLC36A4, SLC38A3, SLC38A5, SLC38A7, SLC39A10, SLC39A6, SLC40A1, SLC44A5, SLC46A1, SLC46A3, SLC4A2, SLC4A4, SLC4A7, SLC4A9, SLC5A11, SLC5A9, SLC66A3, SLC6A13, SLC6A2, SLC6A6, SLC6A7, SLC7A14, SLC7A5, SLC7A6OS, SLC8A3, SLC9A5, SLC9B1, SLCO4C1, SLFN11, SLFNL1, SLK, SLX4IP, SMAD1, SMAD2, SMAD4, SMAD5, SMAD6
SMAD7, SMAD9, SMAP1, SMAP2, SMC1A, SMC1B, SMC4, SMCO3, SMG6, SMG7, SMG9, SMIM20, SMIM22, SMIM24, SMIM26, SMN1, SMOX, SMPD4, SMPDL3B, SMS, SMUG1, SMYD2, SMYD3, SMYD4, SNAI2, SNAP29, SNAP47, SNAP91, SNAPC2, SNCG, SND1, SNF8, SNIP1, SNN, SNRNP25, SNRNP48, SNRPD2, SNRPD3, SNUPN, SNW1, SNX10, SNX14, SNX15, SNX17, SNX18, SNX29, SNX30, SNX31, SNX32, SNX5
SNX9, SOCS3, SOCS4, SOCS5, SOCS6, SOCS7, SOD1, SORCS1, SORCS2, SORD, SORT1, SOS1, SOWAHC, SOX30, SP3, SP4, SPACA9, SPAG1, SPAG16, SPAG5, SPAG8, SPAG9, SPART, SPAST, SPATA1, SPATA12, SPATA13, SPATA17, SPATA18, SPATA21, SPATA24, SPATA2L, SPATA31H1, SPATA4, SPATA45, SPATC1L, SPATS2, SPATS2L, SPC25, SPDEF, SPDL1, SPECC1, SPEF2, SPG11, SPG21, SPIN4, SPINT1, SPIRE1, SPMAP2, SPMIP3
SPMIP4, SPMIP6, SPMIP9, SPNS1, SPOCD1, SPR, SPRED2, SPRR4, SPRY1, SPRY3, SPRY4, SPRYD3, SPTB, SPTBN1, SPTBN2, SQLE, SQSTM1, SRA1, SRBD1, SRD5A3, SRGAP1, SRGAP2, SRGAP2B, SRGAP2C, SRGAP3, SRI, SRM, SRMS, SRP19, SRP54, SRP68, SRPK1, SRPK2, SRRD, SRSF1, SRSF2, SRSF5, SRSF8, SS18, SS18L1, SSC5D, SSH1, SSH3, SSNA1, SSRP1, SSTR2, SSTR3, SSU72, ST13, ST6GALNAC6
ST7, ST8SIA2, STAB1, STAB2, STAC2, STAC3, STAM2, STAMBP, STAP1, STARD10, STARD5, STAT1, STAT2, STAT3, STAT5A, STAT5B, STAT6, STAU1, STAU2, STEAP3, STH, STIL, STIMATE, STING1, STIP1, STK11, STK16, STK24, STK26, STK32B, STK33, STK36, STK38, STK38L, STK39, STK4, STK40, STMN1, STMN3, STOM, STOML2, STON2, STOX1, STOX2, STPG4, STRA8, STRADA, STRADB, STRAP, STRIP1
STRIP2, STRN, STRN3, STRN4, STUB1, STUM, STX17, STX19, STX6, STX8, STXBP1, STXBP2, STXBP3, STXBP4, STXBP5, SUCLG1, SUCO, SUDS3, SUGT1, SULT1C3, SULT1C4, SULT1E1, SULT2A1, SULT2B1, SUPT6H, SURF4, SUSD6, SV2A, SVBP, SVIL, SWI5, SWSAP1, SWT1, SYAP1, SYCE1, SYCP1, SYDE1, SYK, SYMPK, SYNCRIP, SYNGR1, SYNJ1, SYNJ2, SYNPO, SYNPR, SYNRG, SYPL2, SYT16, SYT17, SYTL5
SZRD1, TAB3, TACC1, TACC2, TACC3, TADA1, TAF6, TAF7L, TAGAP, TAGLN, TAGLN2, TAL2, TALDO1, TAMM41, TANC2, TANGO6, TANK, TAOK1, TAOK2, TAPT1, TARS1, TARS2, TARS3, TASL, TASOR2, TAX1BP1, TBC1D13, TBC1D15, TBC1D2, TBC1D22B, TBC1D2B, TBC1D4, TBC1D8B, TBC1D9, TBCB, TBCC, TBCEL, TBL2, TBP, TBX10, TBX2, TBX3, TBXAS1, TCEAL2, TCERG1L, TCF4, TCF7L1, TCF7L2, TCHP, TCIM
TCL1A, TCL1B, TCN2, TCP11L1, TCTA, TCTE1, TDO2, TDRD3, TDRD6, TDRKH, TDRP, TEDC1, TEKTIP1, TELO2, TENM3, TENT2, TENT4B, TENT5A, TERB1, TERT, TES, TESC, TESMIN, TESPA1, TET3, TEX14, TEX15, TEX261, TEX36, TEX52, TEX55, TEX9, TFCP2, TFDP1, TFDP3, TFE3, TFEB, TFEC, TFG, TFIP11, TGDS, TGFB1, TGFB1I1, TGFBR3, TGM2, TGS1, TH, THADA, THAP10, THAP11
THAP12, THAP4, THBD, THBS2, THEM6, THEMIS, THNSL1, THOC7, THOP1, THRA, THSD1, THSD7B, THUMPD1, THUMPD3, THYN1, TIA1, TIAL1, TIAM1, TIAM2, TIFA, TIGAR, TIGD4, TIGD7, TIRAP, TKFC, TKTL1, TLCD5, TLN1, TLN2, TLR2, TLR5, TM2D3, TM4SF4, TM7SF3, TMC3, TMCO3, TMCO5A, TMEM108, TMEM120B, TMEM121, TMEM123, TMEM125, TMEM126A, TMEM132C, TMEM132E, TMEM134, TMEM151A, TMEM161A, TMEM168, TMEM184B
TMEM187, TMEM214, TMEM217, TMEM218, TMEM221, TMEM222, TMEM245, TMEM258, TMEM266, TMEM268, TMEM35A, TMEM40, TMEM41A, TMEM44, TMEM50A, TMEM51, TMEM74, TMEM82, TMIE, TMIGD1, TMOD3, TMSB4X, TMTC1, TMUB1, TMUB2, TMX2, TNFAIP2, TNFAIP3, TNFAIP8L3, TNFRSF11A, TNFRSF12A, TNFRSF14, TNFRSF21, TNFSF15, TNIK, TNIP1, TNIP2, TNIP3, TNNI3, TNNT1, TNPO1, TNPO3, TNRC18, TNS4, TOB2, TOLLIP, TOM1, TOMM34, TOMM40, TOR1B
TOX3, TP53, TP53BP2, TP53INP1, TPD52, TPD52L1, TPD52L2, TPH1, TPM1, TPM3, TPM4, TPP2, TPPP, TPRKB, TPT1, TPTE, TPTE2, TRADD, TRAF2, TRAF4, TRAF5, TRAFD1, TRAIP, TRAM2, TRANK1, TRAPPC11, TRAPPC2L, TRAPPC3, TRAPPC4, TRAPPC8, TRDN, TREH, TREML1, TRERF1, TREX1, TRIB1, TRIB2, TRIM11, TRIM15, TRIM16, TRIM25, TRIM26, TRIM29, TRIM36, TRIM39, TRIM4, TRIM40, TRIM41, TRIM45, TRIM47
TRIM49D2, TRIM5, TRIM50, TRIM54, TRIM55, TRIM56, TRIM60, TRIM65, TRIM68, TRIM7, TRIM73, TRIM74, TRIM8, TRIML2, TRIO, TRIP13, TRIP6, TRMT1, TRMT10A, TRMT13, TRMT2A, TRMT44, TRMT61B, TRMT9B, TRNAU1AP, TRO, TRPC4AP, TRPM7, TRPV3, TSC1, TSC2, TSC22D2, TSC22D3, TSC22D4, TSEN2, TSG101, TSGA13, TSNARE1, TSNAX, TSNAXIP1, TSPAN15, TSPAN31, TSPAN6, TSPAN9, TSPO, TSPY1, TSPY10, TSPY2, TSPY3, TSPY4
TSPY8, TSPY9, TSPYL5, TSPYL6, TSR2, TSR3, TSSC4, TSTD1, TTBK1, TTBK2, TTC1, TTC12, TTC17, TTC21B, TTC23, TTC28, TTC3, TTC31, TTC38, TTF2, TTK, TTLL12, TTLL13, TTLL5, TTPAL, TUBD1, TUBGCP5, TULP2, TUSC2, TUT1, TUT4, TUT7, TWF1, TWSG1, TXK, TXLNA, TXLNG, TXN, TXNDC11, TXNDC9, TXNIP, TXNL1, TXNL4A, TXNL4B, TXNRD2, TXNRD3, TYK2, TYMP, TYSND1, TYW3
UACA, UAP1, UAP1L1, UBA1, UBA3, UBA5, UBA52, UBA6, UBA7, UBAC1, UBAC2, UBALD1, UBAP1, UBAP2, UBAP2L, UBASH3A, UBASH3B, UBB, UBC, UBE2A, UBE2B, UBE2C, UBE2D1, UBE2D2, UBE2D3, UBE2D4, UBE2F, UBE2G1, UBE2K, UBE2L3, UBE2L5, UBE2L6, UBE2M, UBE2Q1, UBE2R2, UBE2Z, UBE3A, UBE3C, UBL4A, UBL7, UBQLN1, UBQLN2, UBR1, UBR4, UBR5, UBTD1, UBXN1, UBXN6, UCHL1, UCHL3
UCHL5, UCK2, UCP3, UEVLD, UFC1, UFD1, UFSP2, UGGT1, UGT3A1, UGT3A2, ULBP1, ULK1, ULK4, UMPS, UNC119B, UNC13C, UNC13D, UNC45A, UNC45B, UNC5A, UNC5CL, UNK, UNKL, UPF1, UPF2, UPF3B, UQCC3, URGCP, URI1, UROD, USH1C, USH1G, USP10, USP11, USP13, USP14, USP15, USP16, USP18, USP2, USP20, USP21, USP24, USP25, USP26, USP29, USP31, USP32, USP38, USP4
USP45, USP48, USP5, USP51, USP53, USP8, USP9X, UTP11, UTP14A, UTP14C, VAC14, VARS1, VASH1, VASH2, VAT1L, VAV1, VBP1, VCF1, VCP, VCPIP1, VCPKMT, VDR, VEPH1, VEZT, VGLL3, VHL, VILL, VPS11, VPS13D, VPS29, VPS37A, VPS37B, VPS50, VPS53, VPS9D1, VRK1, VSIG1, VSIG10, VSIG4, VSNL1, VTA1, VWA3B, VWA5B1, VWA7, VWCE, VWDE, WARS1, WAS, WASF2, WASHC2A
WASHC2C, WASHC5, WASL, WBP1, WBP11, WBP2, WBP2NL, WDCP, WDFY3, WDFY4, WDR1, WDR11, WDR12, WDR19, WDR24, WDR26, WDR31, WDR4, WDR41, WDR45B, WDR53, WDR59, WDR6, WDR62, WDR7, WDR70, WDR77, WDR81, WDR83, WDR89, WDSUB1, WHAMM, WIPF1, WIPI1, WIPI2, WLS, WNK1, WNK2, WRAP53, WT1, WWC3, WWOX, WWP1, WWTR1, XIAP, XPA, XPNPEP1, XPNPEP2, XPNPEP3, XPO1
XPO4, XPO5, XPO6, XPOT, XRN1, YAE1, YAP1, YARS1, YBX1, YBX3, YDJC, YES1, YKT6, YOD1, YPEL5, YTHDF2, YWHAB, YWHAE, YWHAG, YWHAQ, ZBED2, ZBTB14, ZBTB2, ZBTB33, ZBTB37, ZBTB4, ZBTB41, ZBTB45, ZBTB48, ZBTB49, ZBTB8B, ZBTB9, ZC2HC1A, ZC3H15, ZC3H4, ZC3H7A, ZC3H7B, ZC3HAV1, ZC3HAV1L, ZCCHC2, ZCCHC7, ZDBF2, ZDHHC1, ZDHHC15, ZDHHC16, ZDHHC18, ZDHHC21, ZDHHC24, ZDHHC8, ZDHHC9
ZER1, ZFAND1, ZFAND2B, ZFAND5, ZFP28, ZFP3, ZFP30, ZFP69B, ZFP82, ZFYVE16, ZFYVE27, ZFYVE28, ZFYVE9, ZHX1-C8orf76, ZIC4, ZIM2, ZKSCAN7, ZKSCAN8, ZMIZ1, ZMYM4, ZMYND10, ZMYND12, ZMYND15, ZNF106, ZNF114, ZNF117, ZNF135, ZNF14, ZNF155, ZNF160, ZNF169, ZNF175, ZNF18, ZNF185, ZNF195, ZNF2, ZNF208, ZNF213, ZNF23, ZNF232, ZNF236, ZNF250, ZNF260, ZNF263, ZNF268, ZNF276, ZNF280D, ZNF282, ZNF30, ZNF304
ZNF318, ZNF32, ZNF322, ZNF324, ZNF324B, ZNF330, ZNF333, ZNF334, ZNF34, ZNF354A, ZNF385A, ZNF394, ZNF395, ZNF397, ZNF408, ZNF410, ZNF436, ZNF438, ZNF44, ZNF445, ZNF449, ZNF480, ZNF484, ZNF487, ZNF488, ZNF496, ZNF500, ZNF503, ZNF507, ZNF516, ZNF528, ZNF540, ZNF541, ZNF546, ZNF548, ZNF549, ZNF559, ZNF567, ZNF573, ZNF575, ZNF581, ZNF582, ZNF583, ZNF598, ZNF599, ZNF609, ZNF614, ZNF622, ZNF630, ZNF641
ZNF646, ZNF660, ZNF662, ZNF670, ZNF678, ZNF684, ZNF70, ZNF721, ZNF746, ZNF747, ZNF76, ZNF764, ZNF770, ZNF772, ZNF774, ZNF776, ZNF783, ZNF785, ZNF79, ZNF793, ZNF800, ZNF852, ZNRD2, ZRANB1, ZSCAN12, ZSCAN18, ZSCAN2, ZSCAN22, ZSCAN30, ZSCAN31, ZSCAN32, ZSCAN9, ZSWIM1, ZSWIM3, ZSWIM6, ZSWIM7, ZSWIM8, ZUP1, ZW10, ZWINT

Category: Cytosol (part 2 of 2)